# choloyl-CoA hydrolase
EC 3.1.2.27
Class: Hydrolases > Acting on ester bonds > Thioester hydrolases
Systematic name: choloyl-CoA hydrolase
Also called: PTE-2 (ambiguous); choloyl-coenzyme A thioesterase; chenodeoxycholoyl-coenzyme A thioesterase; peroxisomal acyl-CoA thioesterase 2

[Reaction]
- choloyl-CoA + H2O = cholate + CoA

[Reactions in KEGG]
- Chenodeoxycholate + CoA <=> Chenodeoxycholoyl-CoA + H2O (R03974)
- Choloyl-CoA + H2O <=> Cholic acid + CoA (R07296)

[Substrates]
- choloyl-CoA; H2O

[Products]
- cholate; CoA

[Pathways]
- Primary bile acid biosynthesis (map00120)
- Metabolic pathways (map01100)

[Comment]
- Also acts on chenodeoxycholoyl-CoA and to a lesser extent on short- and medium- to long-chain acyl-CoAs, and other substrates, including trihydroxycoprostanoyl-CoA, hydroxymethylglutaryl-CoA and branched chain acyl-CoAs, all of which are present in peroxisomes. The enzyme is strongly inhibited by CoA and may be involved in controlling CoA levels in the peroxisome [1].

[Orthologs]
- acyl-CoA thioesterase 8 (ACOT8, PTE, K11992): human ACOT8
- bile acid-CoA:amino acid N-acyltransferase (BAAT, K00659): human BAAT

[History]
- EC 3.1.2.27 created 2005

[References]
- Hunt MC et al. Characterization of an acyl-coA thioesterase that functions as a major regulator of peroxisomal lipid metabolism. J Biol Chem 277:1128-38 (2002) PMID:11673457
- Solaas K et al. Presence of choloyl- and chenodeoxycholoyl-coenzyme A thioesterase activity in human liver. Scand J Clin Lab Invest 60:91-102 (2000) PMID:10817395
- Russell DW. The enzymes, regulation, and genetics of bile acid synthesis. Annu Rev Biochem 72:137-74 (2003) PMID:12543708
